Biotransformation rule bt0180: 2-unsubstituted-3-Methyl-alkyl-CoA derivative -> 2,3-Didehydroalkyl-CoA derivative (EAWAG-BBD)

Aerobic Likelihood: Likely
EAWAG-BBD Reaction(s):
- Citronellyl-CoA (CC(CCC=C(C)C)CC(=O)SCCNC(=O)CCNC(=O)C(O)C(C)(C)COP(O)(=O)OP(O)(=O)OCC1OC(C(O)C1OP(O)(O)=O)n1cnc2c(N)ncnc12) + NAD+ => cis-Geranyl-CoA (CC(C)=CCC\C(C)=C/C(=O)SCCNC(=O)CCNC(=O)C(O)C(C)(C)COP(O)(=O)OP(O)(=O)OCC1OC(C(O)C1OP(O)(O)=O)n1cnc2c(N)ncnc12) + NADH + H+; catalysed by citronellyl-CoA dehydrogenase (EC 1.3.1.-); reference: Aguilar JA, Zavala AN, Diaz-Perez C, Cervantes C, Diaz-Perez AL, Campos-Garcia J. Appl Environ Microbiol (2006) 72(3): 2070-9.
Comments:
This reaction is similar to the first step in the beta-oxidation process. CoA ligation to the terminal carboxyl group precedes oxidation to form the double bond but is bypassed in this rule for simplification.
Similarities:
bt0341: 2-Methyl or 2,3-unsubstituted-alkyl-CoA derivative --> 2,3-Didehydroalkyl-CoA derivative
Enzymes whose known reactions match this rule in silico (enviLink): 3-(4-sulfophenyl)butyrate-CoA dehydrogenase (EC 1.3.-.-); citronellyl-CoA dehydrogenase (EC 1.3.1.-); 2-enoate reductase (EC 1.3.1.31); trans-2-enoyl-CoA reductase (NAD+) (EC 1.3.1.44); crotonyl-CoA reductase (EC 1.3.1.86); isovaleryl-CoA dehydrogenase (EC 1.3.8.4); medium-chain acyl-CoA dehydrogenase (EC 1.3.8.7).